Kinetic measurements of one enzymatic reaction
Bos taurus: aldehyde dehydrogenase (NAD+) (EC 1.2.1.3). Source: Bovine lens aldehyde dehydrogenase. Kinetics and mechanism (PMID 6651766).
  - forward direction; tissue lens; rate law Michaelis-Menten; concentration(Malondialdehyde) 0 to 0.001 M, Km(Malondialdehyde) 0.00013 M, Vmax 1.047e-05 mol s^-1 g^-1, kcat/Km(Malondialdehyde) 9150 M^-1 s^-1, kcat 1.19 s^-1
Homo sapiens: retinal dehydrogenase (EC 1.2.1.36), ALDH1A1 (P00352). Source: Molecular cloning and baculovirus expression of the rabbit corneal aldehyde dehydrogenase (ALDH1A1) cDNA (PMID 12941160).
  - forward direction; tissue corneal epithelium; rate law Michaelis-Menten; recombinant; pH 8, 25 °C; Km(Malondialdehyde) 0.0001144 ± 7.1e-06 M, concentration(Malondialdehyde) 2e-06 to 0.001 M, concentration(NAD+) 0.001 M, Vmax 9.415e-06 ± 1.983e-07 mol s^-1 g^-1
Oryctolagus cuniculus: retinal dehydrogenase (EC 1.2.1.36), ALDH1A1 (Q8MI17). Source: Molecular cloning and baculovirus expression of the rabbit corneal aldehyde dehydrogenase (ALDH1A1) cDNA (PMID 12941160).
  - forward direction; tissue corneal epithelium; rate law Michaelis-Menten; recombinant; pH 8, 25 °C; concentration(NAD+) 0.001 M, Km(Malondialdehyde) 1.4e-05 ± 1.79e-06 M, Vmax 5.065e-06 ± 1.505e-07 mol s^-1 g^-1, concentration(Malondialdehyde) 8e-06 to 0.001 M

Reaction: 2 NAD+ + 2 H2O + Malondialdehyde <-> 2 NADH + H+ + Malonate (SABIO-RK)